Fenpyroximate
KEGG compound C11098

[Properties]
- Formula: C24H27N3O4
- Exact mass: 421.2002
- Mol weight: 421.4889

[Classification]
- Pesticides > Pesticides > Insecticides > Acaricides

[Cross-references]
- CAS: 134098-61-6
- PubChem: 13280
- ChEBI: 5011
- NIKKAJI: J449.811I
